Possible Mus musculus genes, matched automatically to the figure's text: Apc, Cd4, Lck, Rac2, Rac1, Zap70, Rhoh, Vav1, Bcl10, Malt1, Cdc42, ras, Rho, Grb2, Lat

Caption: Figure 2. Rho-GTPases regulate signaling pathways induced after TCR engagement. Schematic view of the signaling events induced in mature T cells after the recognition of an antigen presenting cell (APC) expressing peptide-MHC complexes. Binding of the T-cell receptor (TCR) to its ligand leads to a complex cascade of biochemical events that initiate distinct signaling pathways including (1) the Mitogen Activated Protein Kinase (MAPK) pathway including extracellular signal–regulated kinase (ERK), c-Jun NH2-terminal kinase (JNK) and p38, (2) the Ca/calcineurin/NFAT pathway, and (3) the NF-κB pathway. Eventually, these signaling pathways result in the activation of transcription factors like AP-1, NFAT, and NF-κB, which control the gene expression program characteristic of activated T cells. Rho-GTPases regulate positively (blue arrows) or negatively (red lines) these TCR signaling pathways. For more details, see text.
Paper: Rho-GTPases as key regulators of T lymphocyte biology. Abdelhadi Saoudi, et al. Small GTPases. 2014;5:e28208. PMC4160340, F2
Pathway figure: Rho-GTPases as key regulators of T lymphocyte biology
